DPRXP4 (Homo sapiens): relations recorded in Comparative Toxicogenomics Database

DPRXP4 is affected by Lactic Acid [PMID 30851411]; benzo[a]pyrene [PMID 27901495].